EC 1.1.1.260: sulcatone reductase (BRENDA)
Reaction: sulcatol + NAD+ = sulcatone + NADH + H+
Class: Oxidoreductases > Acting on the CH-OH group of donors > With NAD+ or NADP+ as acceptor

Protein:
- Levilactobacillus brevis, Clostridium tyrobutyricum, Clostridium tyrobutyricum PON5, Aspergillus niger, Geotrichum candidum, Gnathotrichus retusus, Gnathotrichus sulcatus, Saccharomyces cerevisiae, Thermoanaerobacter brockii [Tidswell 1997, Tidswell 1991, Belan 1987]
- strains AuxP, PON5; Clostridium tyrobutyricum [Tidswell 1997]

Natural substrates and products:
- 6-methylhept-5-en-2-one + NADH <=> 6-methylhept-5-en-2-ol + NAD+ (R(-)-sulcatol in high enantiomeric excess formed irrespective of pregrowth period and substrate concentration; product: sulcatol); Levilactobacillus brevis [Tidswell 1997]
- 6-methylhept-5-en-2-one + NADH <=> 6-methylhept-5-en-2-ol + NAD+ (enantiomeric selectivity substantially affected by pregrowth period and substrate concentration; product: sulcatol); Clostridium tyrobutyricum [Tidswell 1997]
- 6-methylhept-5-en-2-one + NADH <=> 6-methylhept-5-en-2-ol + NAD+ (sulcatone; product: 100% enantiomeric excess for S(+)-sulcatol); Thermoanaerobacter brockii [Belan 1987]
- 6-methylhept-5-en-2-one + NADH <=> 6-methylhept-5-en-2-ol + NAD+ (sulcatone; product: 80% of sulcatol R enantiomer after 48 h reaction time); Clostridium tyrobutyricum [Belan 1987]
- 6-methylhept-5-en-2-one + NADH <=> 6-methylhept-5-en-2-ol + NAD+ (sulcatone; product: 80% sulcatol R(-) enantiomer after 24 h reaction time); Aspergillus niger [Belan 1987]
- 6-methylhept-5-en-2-one + NADH <=> 6-methylhept-5-en-2-ol + NAD+ (sulcatone; product: 96% sulcatol R enantiomer after 17 h reaction time); Geotrichum candidum [Belan 1987]
- 6-methylhept-5-en-2-one + NADH <=> 6-methylhept-5-en-2-ol + NAD+ (sulcatone; product: S enantiomer formed); Saccharomyces cerevisiae, Thermoanaerobacter brockii [Belan 1987]
- 6-methylhept-5-en-2-one + NADH <=> 6-methylhept-5-en-2-ol + NAD+ (sulcatone; product: mixture of 65% S(+)- and 35% S(-)-sulcatol isomers); Gnathotrichus sulcatus [Belan 1987]
- 6-methylhept-5-en-2-one + NADH <=> 6-methylhept-5-en-2-ol + NAD+ (sulcatone; product: only sensitive to S enantiomer, inhibited by the R enantiomer); Gnathotrichus retusus [Belan 1987]
- 6-methylhept-5-en-2-one + NADH <=> 6-methylhept-5-en-2-ol + NAD+ (sulcatone; product: sulcatol); Levilactobacillus brevis, Clostridium tyrobutyricum, Clostridium tyrobutyricum PON5, Saccharomyces cerevisiae, Aspergillus niger, Geotrichum candidum, Gnathotrichus sulcatus, Gnathotrichus retusus, Thermoanaerobacter brockii [Tidswell 1997, Tidswell 1991, Belan 1987]

Cofactors:
- NADH; Levilactobacillus brevis, Clostridium tyrobutyricum, Saccharomyces cerevisiae, Aspergillus niger, Geotrichum candidum, Gnathotrichus sulcatus, Gnathotrichus retusus, Thermoanaerobacter brockii [Tidswell 1997, Tidswell 1991, Belan 1987]
- NADPH; Clostridium tyrobutyricum, Thermoanaerobacter brockii [Tidswell 1991, Belan 1987]

Source tissue:
- cell culture; Levilactobacillus brevis, Clostridium tyrobutyricum, Saccharomyces cerevisiae, Aspergillus niger, Geotrichum candidum, Gnathotrichus sulcatus, Gnathotrichus retusus, Thermoanaerobacter brockii [Tidswell 1997, Tidswell 1991, Belan 1987]

Purification:
- partial; Clostridium tyrobutyricum [Tidswell 1991]

Application:
- synthesis (preparation of sulcatol enantiomers); Saccharomyces cerevisiae, Aspergillus niger, Geotrichum candidum, Clostridium tyrobutyricum, Gnathotrichus sulcatus, Gnathotrichus retusus, Thermoanaerobacter brockii [Belan 1987]

References:
[Tidswell 1997] Tidswell, E.C.; Salter, G.J.; Kell, D.B.; Morris, J.G. Enantioselectivity of sulcatone reduction by some anaerobic bacteria (1997), Enzyme Microb. Technol., 21, 143-147.
[Tidswell 1991] Tidswell, E.C.; Thompson, A.N.; Morris, J.G. Selection in chemostat culture of a mutant strain of Clostridium tyrobutyricum improved in its reduction of ketones (1991), Appl. Microbiol. Biotechnol., 35, 317-322.
[Belan 1987] Belan, A.; Bolte, J.; Fauve, A.; Gourcy, J.G.; Veschambre, H. Use of biological systems for the preparation of chiral molecules. 3. An application in pheromone synthesis: Preparation of sulcatol enantiomers (1987), J. Org. Chem., 52, 256-260.